Possible Homo sapiens genes, matched automatically to the figure's text: MRE11, RAD51, PALB2, BRCA1, ATM, BRCA2, H2AX, RNF8, RAD50, USP21
Possible Mus musculus genes, matched automatically to the figure's text: Rad51, Palb2, Brca1, Atm, Brca2, H2ax, Rnf8, di, Usp21

Caption: Homologues recombinant DNA repair system. The overall process starts with the recognition of the DSB region by the Mre11-RAD50-Nbs1 (MRN) complex. Next, ATM phosphorylates γH2AX, MDC1, and RNF8, which subsequently initiate the formation of BRCA1–abraxas–RAP80 complex. Later, BRCA1 via cooperating with MRN forms a complex with CtIP, to promote 5′-end resection in the early steps of the synthesis-dependent strand annealing (SDSA) pathway of HR. BRCA1 interacts with PALB2 and BRCA2 to recruit RAD51, an essential mediator in the HR repairing pathway. The formation of BRCA1- PALB2- BRCA2 complex is relying on CHK2-mediated phosphorylation of S988 on BRCA1
Paper: Molecular contribution of BRCA1 and BRCA2 to genome instability in breast cancer patients: review of radiosensitivity assays. Fatemeh Sadeghi, et al. Biol Proced Online. 2020;22:23. PMC7528506, F1
Pathway figure: Homologues recombinant DNA repair system
